ubiquinol:oxygen oxidoreductase (non-electrogenic)
KEGG reaction R09504

Equation
2 Ubiquinol + Oxygen <=> 2 Ubiquinone + 2 H2O

Compounds
* H2O (C00001, H2O)
* Oxygen (C00007, O2)
* Ubiquinol (C00390, C14H20O4(C5H8)n)
* Ubiquinone (C00399, C14H18O4(C5H8)n)

Substrate-product pairs
* Ubiquinol / Ubiquinone (RC00061)

Enzymes
* ubiquinol oxidase (non-electrogenic) (EC 1.10.3.11)

Orthologs
* ubiquinol oxidase (AOX1, AOX2, K17893): Arabidopsis AOX1D, AOX1B, AOX1A, AOX1C, IM, AOX2

Cross-references
* RHEA: 30258
